Cycloheximide (cpd04086) in ModelSEED biochemistry

formula C15H23NO4, charge 0, mass 281.0; SMILES C[C@@H]1C[C@@H]([C@H](O)CC2CC(=O)NC(=O)C2)C(=O)[C@@H](C)C1; InChIKey YPHMISFOHDHNIV-FSZOTQKASA-N

Synonyms: 3-((R)-2-((1S,3S,5S)-3,5-dimethyl-2-oxocyclohexyl)-2-hydroxyethyl)glutarimide; 4-{(2R)-2-[(1S,3S,5S)-3,5-dimethyl-2-oxocyclohexyl]-2-hydroxyethyl}piperidine-2,6-dione; Cycloheximid; Zykloheximid; cicloheximida; cicloheximide; cicloheximidum; naramycin

KEGG C06685; MetaCyc CPD-7099; ChEBI 27641

Formed in:
- H2O [inside] + ATP [inside] + Cycloheximide [inside] => ADP [inside] + Phosphate [inside] + H+ [inside] + Cycloheximide [outside] (rxn55157)